SO1758 regulon
Shewanella sediminis HAW-EB3, RegPrecise 3

Regulator family: [Other]
Regulator locus tag: Ssed_2785
Regulog: SO1758 - Shewanellaceae
Regulator type: Transcription factor
Regulation mode: repressor
Size: 1 genes in 1 operons
Method: comparative genomics reconstruction; positions are relative to the first gene's start codon

Regulated operons:
Operon SO1756
  Site: ACTGACACTACGCTGTCAGT at -71 (score 6.5)
  SO1756 (Ssed_2787): Glyoxalase family protein
